Organism: Geotalea uraniireducens (strain Rf4) (Geobacter uraniireducens)

Sub-pathway: (S)-dihydroorotate from bicarbonate
Step 2 of 3: Aspartate carbamoyltransferase catalytic subunit, gene pyrB (Gura_1856), UniProt A5GF41, EC 2.1.3.2
  carbamoyl phosphate + L-aspartate = N-carbamoyl-L-aspartate + phosphate + H(+) [RHEA:20013]
  Function: Catalyzes the condensation of carbamoyl phosphate and aspartate to form carbamoyl aspartate and inorganic phosphate, the committed step in the de novo pyrimidine nucleotide biosynthesis pathway.
  Evidence for the pathway: by sequence model
Step 3 of 3: Dihydroorotase, gene pyrC (Gura_1857), UniProt A5GF42, EC 3.5.2.3
  (S)-dihydroorotate + H2O = N-carbamoyl-L-aspartate + H(+) [RHEA:24296]
  Cofactors: Zn(2+)
  Evidence for the pathway: by sequence model

Sub-pathway: orotate from (S)-dihydroorotate (NAD(+) route)
Step 1 of 1: Dihydroorotate dehydrogenase B (NAD(+)), catalytic subunit, gene pyrD (Gura_2150), UniProt A5G3H0, EC 1.3.1.14
  (S)-dihydroorotate + NAD(+) = orotate + NADH + H(+) [RHEA:13513]
  Cofactors: FMN
  Location: Cytoplasm

Sub-pathway: UMP from orotate
Step 2 of 2: Orotidine 5'-phosphate decarboxylase, gene pyrF (Gura_2797), UniProt A5G5A2, EC 4.1.1.23
  orotidine 5'-phosphate + H(+) = UMP + CO2 [RHEA:11596]
  Evidence for the pathway: by sequence model

Pathway: UMP biosynthesis via de novo pathway (pyrimidine metabolism) in Geotalea uraniireducens (strain Rf4) (Geobacter uraniireducens).
